Reactions and enzymes of one metabolic pathway
- L-lysine oxidase (EC 1.4.3.14); L-amino-acid oxidase (EC 1.4.3.2) [Homo sapiens IL4I1; Mus musculus Il4i1; Bacillus subtilis subsp. subtilis str. 168 yobN]; L-arginine oxidase (EC 1.4.3.25) [Homo sapiens IL4I1; Mus musculus Il4i1]; lysine 2-monooxygenase (EC 1.13.12.2): L-lysine + O2 + H2O = 6-amino-2-oxohexanoate + NH3 + H2O2
   note: natural substrates
   ids: KEGG R00447; MetaCyc L-LYSINE-OXIDASE-RXN; SABIO-RK 887; BRENDA BR36876
- no enzyme assigned; spontaneous reaction (EC 0.0.0.0): 2-oxo-6-amino-hexanoate + hydrogen peroxide = 5-aminopentanoate + H2O + CO2
   note: natural substrates
   ids: MetaCyc RXN-8243; BRENDA BR52891
-  (EC SPONTANEOUS): 6-Amino-2-oxohexanoate <=> Delta1-Piperideine-2-carboxylate + H2O
   note: non-enzymatic; natural substrates
   ids: KEGG R04175; MetaCyc RXN-8172
Gene names in square brackets are Swiss-Prot proteins with that EC number.

Pathway: L-lysine degradation VII (MetaCyc pathway; reactions matched in BKMS-react)